Pathway figure: Cytokines and Production of Aberrantly O-Glycosylated IgA1, the Main Autoantigen in IgA Nephropathy
Paper: Cytokines and Production of Aberrantly O-Glycosylated IgA1, the Main Autoantigen in IgA Nephropathy. Taylor Person, et al. J Interferon Cytokine Res.  July 2022;42(7):301-315. PMC9536348, F3
Candidate Homo sapiens genes, from OCR of the figure and alias matching: IL6R, DLL4, IL6ST, LRPPRC, IL6, JAK1, JAK2, JAK3, TYK2, SOAT1, STAT1, STAT2, STAT3, STAT4, STAT6, STAT5A, STAT5B, LIF, LIFR, IGHA1

Caption: Cytokines IL-6 and LIF in complexes with the corresponding receptors as the initiation of JAK/STAT signaling pathways. Cytokines IL-6 and LIF, upon binding to the receptors, can activate JAK/STAT pathway, leading to altered expression of some genes. In IgA1-producing cells in patients with IgAN, this signaling process is enhanced, leading to dysregulation of specific glycosylation enzymes and overproduction of nephritogenic IgA1 glycoforms. IL-6 and LIF bind to receptor complexes composed of gp130/IL-6Rα and gp130/LIFR, respectively. The center of the figure illustrates the components of each receptor complex. The extracellular portions of gp130, IL-6Rα, and LIFR are composed of evolutionarily conserved fibronectin type III (FbnIII) β-sandwich domains, the number of which varies for each receptor. FbnIII domains that are involved in cytokine binding are denoted as CHR domains. In addition to FbnIII domains, each receptor has an Ig-like domain (IgD). IgD and additional FbnIII domains can contribute to cytokine binding and receptor complex assembly. The IL-6/gp130/IL-6Rα complex is composed of 2 copies of each protein to form a hetero-hexameric complex as shown to the left, with IL-6 (yellow), gp130 (magenta, D1-3), and IL-6Rα (light blue, D2-3). Individual observed domains are labeled, with D3 of gp130 and D3 of IL-6Rα illustrated proximal to the membrane and additional domains leading to the membrane schematically illustrated. To the right, the gp130/LIFR/LIF complex is shown as the ternary complex with each protein shaded magenta, cyan, and orange, respectively. The cytokines, IL-6 and LIF, are formed of α-helical bundles. The following protein coordinates were used to generate models in this figure: hexameric human IL-6/IL-6Rα receptor/gp130 complex [PDB ID: 1P9M, (Boulanger and others )], LIFR [PDB ID:2Q7N, (Huyton and others )], and LIF/gp130 [PDB ID:1PVH, (Boulanger and others )]. The composite gp130/LIFR/LIF structure was generated by alignment of LIF in the LIF/LIFR and LIF/gp130 according to methods in reference (Huyton and others ). CHR, cytokine-binding homology region; LIF, leukemia inhibitory factor.
